Evolution of Anti-B Cell Therapeutics in Autoimmune Neurological Diseases
Evolution of Anti-B Cell Therapeutics in Autoimmune Neurological Diseases. Panos Stathopoulos, et al. Neurotherapeutics. 2022 Apr;19(3):691-710. PMC9294112, F2

Differentiation of B cells in response to a T cell–dependent antigen. Responding naïve B cells enter the T cell zone of the lymph node (upper left), where their differentiation is facilitated by cytokines and the encounter of the antigen on follicular dendritic cells (FDCs). The antigen activates the B cell receptor, is taken up, and presented to Tfh cells through the B cell MHC-II. This initial, extrafollicular pathway gives rise to short-lived plasmablasts that enter the periphery, and germinal center (GC)–independent memory B cells. In a second phase, activated B cells enter the GC dark zone, where they somatically mutate and clonally expand (therefore termed centroblasts). B cell cycle between the dark and the light zones (where they are termed centrocytes). The dynamic cycle of the GC allows centrocytes that entered the light zone to be chosen based on the affinity of their BCRs to the antigen. Low-affinity B cells that are not presenting antigen on their BCRs will eventually become apoptotic and die. B cells that do present the antigen receive help from Tfh through CD40L and IL21 survival signals. The end-products of the GC reaction are memory B cells, and long-lived plasma cells. GC memory B cells will enter the periphery and re-enter the GC upon BCR stimulation. LLPCs exit the GC and find a survival niche, typically the bone marrow (Figure created with BioRender.com)

Automatic matches of the figure's words to Homo sapiens gene names (unchecked): IL4, IL10, IL13
